AMP biosynthesis via de novo pathway in Haloarcula marismortui (strain ATCC 43049 / DSM 3752 / JCM 8966 / VKM B-1809) (Halobacterium marismortui)

Class: Purine metabolism

Sub-pathway: AMP from IMP
Step 1 of 2: Adenylosuccinate synthetase, gene purA (rrnAC1283), UniProt Q5V2N1, EC 6.3.4.4
  IMP + L-aspartate + GTP = N(6)-(1,2-dicarboxyethyl)-AMP + GDP + phosphate + 2 H(+) [RHEA:15753]
  Cofactors: Mg(2+)
  Location: Cytoplasm
  Function: Plays an important role in the de novo pathway of purine nucleotide biosynthesis. Catalyzes the first committed step in the biosynthesis of AMP from IMP.
  Evidence for the pathway: by sequence model
